# Pdk2, pyruvate dehydrogenase kinase, isoenzyme 2 (Mus musculus)

Lipid-related gene in the LIPID MAPS Proteome Database (LMP001796). Gene ID 18604. UniProt Q9JK42.

Synonyms: -
Alternate names: pyruvate dehydrogenase kinase, isoenzyme 2; PDH kinase 2; pyruvate dehydrogenase 2; pyruvate dehydrogenase kinase, isozyme 2; [Pyruvate dehydrogenase [lipoamide]] kinase isozyme 2, mitochondrial; [Pyruvate dehydrogenase (acetyl-transferring)] kinase isozyme 2, mitochondrial
Map Location: 11 D 11 59.01 cM
EC Number: 2.7.11.2
Catalytic Activity: ATP + [pyruvate dehydrogenase (acetyl- transferring)] = ADP + [pyruvate dehydrogenase (acetyl- transferring)] phosphate.
Disruption Phenotype: No visible phenotype, due to the fact that PDK2-deficient mice have increased PDK1 levels (PubMed:21411764). Mice have lower blood glucose levels in the fed state, but not after fasting. Likewise, they display increased pyruvate dehydrogenase activity in liver and skeletal muscle in the fed state, but not after fasting. Fasting mice lacking both PDK2 and PDK4 show strongly decreased blood glucose levels, increased circulating ketone body levels leading to ketoacidosis with dangerously low blood pH levels, hypothermia, and ultimately death (PubMed:22360721). {ECO:0000269 PubMed:21411764, ECO:0000269 PubMed:22360721}.
Function: Kinase that plays a key role in the regulation of glucose and fatty acid metabolism and homeostasis via phosphorylation of the pyruvate dehydrogenase subunits PDHA1 and PDHA2. This inhibits pyruvate dehydrogenase activity, and thereby regulates metabolite flux through the tricarboxylic acid cycle, down-regulates aerobic respiration and inhibits the formation of acetyl-coenzyme A from pyruvate. Inhibition of pyruvate dehydrogenase decreases glucose utilization and increases fat metabolism. Mediates cellular responses to insulin. Plays an important role in maintaining normal blood glucose levels and in metabolic adaptation to nutrient availability. Via its regulation of pyruvate dehydrogenase activity, plays an important role in maintaining normal blood pH and in preventing the accumulation of ketone bodies under starvation. Plays a role in the regulation of cell proliferation and in resistance to apoptosis under oxidative stress. Plays a role in p53/TP53-mediated apoptosis. {ECO:0000269 PubMed:22360721}.
Induction: Up-regulated by glucose and palmitic acid. Up-regulated by PPARD. {ECO:0000269 PubMed:16631612, ECO:0000269 PubMed:17669420}.
Similarity: Belongs to the PDK/BCKDK protein kinase family. {ECO:0000305}.
Similarity: Contains 1 histidine kinase domain. {ECO:0000255 PROSITE-ProRule:PRU00107}.
Subcellular Location: Mitochondrion matrix {ECO:0000269 PubMed:21190881}.
Subunit: Homodimer, and heterodimer with PDK1. Interacts with the pyruvate dehydrogenase complex subunit DLAT, and is part of the multimeric pyruvate dehydrogenase complex that contains multiple copies of pyruvate dehydrogenase (E1), dihydrolipoamide acetyltransferase (DLAT, E2) and lipoamide dehydrogenase (DLD, E3). {ECO:0000269 PubMed:21190881}.
Tissue Specificity: Detected in heart (at protein level). {ECO:0000269 PubMed:21190881}.
Reactome pathways: Pyruvate metabolism; Regulation of pyruvate dehydrogenase (PDH) complex
GO function: ATP binding (IEA); protein serine/threonine kinase activity (IEA); pyruvate dehydrogenase (acetyl-transferring) kinase activity (IMP)
GO process: cellular response to nutrient (IMP); cellular response to reactive oxygen species (IEA); glucose homeostasis (IMP); glucose metabolic process (IEA); insulin receptor signaling pathway (IMP); intrinsic apoptotic signaling pathway by p53 class mediator (IEA); protein phosphorylation (IMP); regulation of acetyl-CoA biosynthetic process from pyruvate (IMP); regulation of cellular ketone metabolic process (IMP); regulation of gluconeogenesis (IMP); regulation of glucose metabolic process (IMP); regulation of pH (IMP)
GO component: mitochondrial pyruvate dehydrogenase complex (IDA); mitochondrion (IDA)
Domains: Branched-chain alpha-ketoacid dehydrogenase kinase/Pyruvate dehydrogenase kinase, N-terminal; Histidine kinase-like ATPase, C-terminal domain; Signal transduction histidine kinase, core